PMS2 (PMS2 postmeiotic segregation increased 2 (S. cerevisiae))
Signalling relations curated in SPIKE. Organism: Homo sapiens.

Member of: MUTL homologs (family); MUTL-alpha (complex)
Upstream: MLH1 activates (+) PMS2 by physical interaction [Mohd 2006, PMID 16338176]
Upstream: TP53 activates (+) PMS2 by transcription regulation. Automated transfer [Riley 2008, PMID 18431400]
Downstream: PMS2 activates (+) TP73 by physical interaction [Marinovic-Terzic 2008, PMID 18768816]
Interacts with: TP73 (IP) [PMID 18768816]; FAN1 [PMID 17148452]; MLH1 (Y2H) [PMID 11793469, 17145710, 19022408]